Working model for Fas signaling in cancer-related inflammation and breast cancer progression
Blockade of Fas Signaling in Breast Cancer Cells Suppresses Tumor Growth and Metastasis via Disruption of Fas Signaling-initiated Cancer-related Inflammation. Qiuyan Liu, et al. J Biol Chem. 2014 Apr 18;289(16):11522-11535. PMC4036287, F9

Working model for Fas signaling in cancer-related inflammation and breast cancer progression. Fas ligation induces cell apoptosis of sensitive cells via a classical apoptosis signaling pathway (left panel, such as BNL CL.2, etc.). However, in Fas signal/apoptosis-resistant cells (such as breast cancer cells, 4T1, or EMT6 etc.), Fas ligation does not induce apoptosis and instead promotes breast cancer cells to produce more IL-6 and PGE2 via activation of the p-p38 and NF-κB pathways, which significantly increases systemic (in the peripheral blood and spleen) or local (in the tumor microenvironment) recruitment of MDSCs in vivo. In this case MDSCs inhibit innate and adaptive immunity and promote tumor growth and metastasis (right). Therefore, blockade of Fas signaling can suppress breast cancer progression, indicating that Fas signaling-initiated cancer-related inflammation in breast cancer cells may be a potential target for treatment of breast cancer.

Automatic matches of the figure's words to Homo sapiens gene names (unchecked): FAS, FADD, TES, CS
